RHEA:78435: 1-O-alkyl-2-acyl-sn-glycerol + a 1,2-diacyl-sn-glycero-3-phosphocholine = 1-O-alkyl-2,3-diacyl-sn-glycerol + a 1-acyl-sn-glycero-3-phosphocholine

Left side:
- 1-O-alkyl-2-acyl-sn-glycerol [1-alkyl-2-acyl-sn-glycerol]: CHEBI:52595; formula C4H6O4R2, charge 0; SMILES *C(=O)O[C@@H](CO)CO[1*]
- a 1,2-diacyl-sn-glycero-3-phosphocholine [1,2-diacyl-sn-glycero-3-phosphocholine]: CHEBI:57643; formula C10H18NO8PR2, charge 0; SMILES [1*]C(=O)OC[C@H](COP(=O)([O-])OCC[N+](C)(C)C)OC([2*])=O
Right side:
- 1-O-alkyl-2,3-diacyl-sn-glycerol [1-alkyl-2,3-diacyl-sn-glycerol]: CHEBI:76585; formula C5H5O5R3, charge 0; SMILES *OC[C@H](COC(*)=O)OC(*)=O
- a 1-acyl-sn-glycero-3-phosphocholine [1-O-acyl-sn-glycero-3-phosphocholine]: CHEBI:58168; formula C9H19NO7PR, charge 0; SMILES [1*]C(=O)OC[C@@H](O)COP(=O)([O-])OCC[N+](C)(C)C
Reaction SMILES (left to right): *C(=O)O[C@@H](CO)CO[1*].[1*]C(=O)OC[C@]([H])(COP(=O)([O-])OCC[N+](C)(C)C)OC([2*])=O>>*OC[C@H](COC(*)=O)OC(*)=O.[1*]C(=O)OC[C@@H](O)COP(=O)([O-])OCC[N+](C)(C)C
Status: preliminary, chemically balanced.

Enzymes curated in Swiss-Prot (5 proteins, 5 organisms):
- Bos taurus (Bovine): PLA2G15, Lysosomal phospholipase A and acyltransferase (Q8WMP9; physiological direction left-to-right; by similarity)
- Canis lupus familiaris (Dog) (Canis familiaris): PLA2G15, Lysosomal phospholipase A and acyltransferase (Q6XPZ3; physiological direction left-to-right; by similarity)
- Homo sapiens (Human): PLA2G15, Lysosomal phospholipase A and acyltransferase (Q8NCC3; physiological direction left-to-right; curator inference; PMID:29724779)
- Mus musculus (Mouse): Pla2g15, Lysosomal phospholipase A and acyltransferase (Q8VEB4; physiological direction left-to-right; curator inference; PMID:17626977)
- Rattus norvegicus (Rat): Pla2g15, Lysosomal phospholipase A and acyltransferase (Q675A5; physiological direction left-to-right; by similarity)

Literature: PMID:16837646, PMID:17626977
